MNXR199196: reaction in the MetaNetX namespace

Reaction: UDP (MNXM1102128) + 3-O-{beta-D-Xyl-(1->3)-[beta-D-Gal-(1->2)]-beta-D-GlcA}-quillate (MNXM1413213) + H(+) (MNXM1) = UDP-alpha-D-xylose (MNXM1363954) + 3-O-[beta-D-galactosyl-(1->2)-beta-D-glucuronosyl]-quillate (MNXM1413212)
Mass and charge balanced.
EC numbers: 2.4.2.-

The same reaction in each source database:
- KEGG R13153: Quillaic acid 3-O-beta-D-galactosyl-1,2-beta-D-glucuronide + UDP-D-xylose <=> Quillaic acid 3-O-beta-D-xylosyl-1,3-(beta-D-galactosyl-1,2)-beta-D-glucuronide + UDP
